Reaction: diphosphate + 8-oxo-dGMP = 8-hydroxy-dGTP + H2O
Not balanced or not checked.
Compounds:
- diphosphate (MNXM11; chebi:33019), HO7P2, charge -3, SMILES [H]OP(=O)([O-])OP(=O)([O-])[O-]
- 8-oxo-dGMP (MNXM1371290; chebi:63224), C10H12N5O8P, charge -2, SMILES NC1=NC2=C(NC(=O)N2[C@H]2C[C@H](O)[C@@H](COP(=O)([O-])[O-])O2)C(=O)N1
- 8-hydroxy-dGTP (MNXM166703; sabiorkM:29140)
- H2O (WATER; mnx:WATER), H2O, charge 0, SMILES [H]O[H]

The same reaction in each source database:
- SABIO-RK: H2O + 8-hydroxy-dGTP = Diphosphate + 8-hydroxy-dGMP

Names: 2-hydroxy-dATP diphosphatase
EC numbers: 3.6.1.56 (2-hydroxy-dATP diphosphatase)
Source identifiers: SABIO-RK 13672
MetaNetX MNXR132225
